(5S)-hydroperoxy-(15S)-hydroxy-(6E,8Z,11Z,13E)-eicosatetraenoate (cpd37316) in ModelSEED biochemistry

formula C20H31O5, charge -1; SMILES CCCCC[C@H](O)/C=C/C=C\C/C=C\C=C\[C@H](CCCC(=O)[O-])OO; InChIKey AZHSPOPOMNJPFD-BVHTXILBSA-M

Synonyms: (5S,6E,8Z,11Z,13E,15S)-5-hydroperoxy-15-hydroxyicosa-6,8,11,13-tetraenoate

MetaCyc CPD-22259; ChEBI 131564

Formed in:
- O2 + 15(S)-HETE => (5S)-hydroperoxy-(15S)-hydroxy-(6E,8Z,11Z,13E)-eicosatetraenoate (rxn52659)
Consumed in:
- (5S)-hydroperoxy-(15S)-hydroxy-(6E,8Z,11Z,13E)-eicosatetraenoate => H2O + (7E,9E,11Z,13E,15S)-(5S,6S)-5,6-epoxyicosa-15-hydroxy-7,9,11,13-tetraenoate (rxn59691)